MNXR197910: (+)-bornane-2,5-dione,FMNH2:oxygen oxidoreductase (1,2-lactonizing)

Reaction: FMNH2 + (1R,4R)-bornane-2,5-dione + 2 H(+) + O2 = FMN + (1R,4R)-5-oxo-1,2-campholide + H2O
Mass and charge balanced.
Compounds:
- FMNH2 (MNXM1107623; chebi:57618), C17H21N4O9P, charge -2, SMILES CC1=C(C)C=C2C(=C1)NC1=C(NC(=O)NC1=O)N2C[C@H](O)[C@H](O)[C@H](O)COP(=O)([O-])[O-]
- (1R,4R)-bornane-2,5-dione (MNXM1363755; chebi:15392), C10H14O2, charge 0, SMILES CC1(C)[C@H]2CC(=O)[C@]1(C)CC2=O
- H(+) (MNXM1; mnx:PROTON), H, charge 1, SMILES [H+]
- O2 (MNXM735438; chebi:15379), O2, charge 0, SMILES O=O
- FMN (MNXM1364147; chebi:17621), C17H21N4O9P, charge 0, SMILES CC1=C(C)C=C2C(=C1)N=C1C(=O)NC(=O)N=C1N2C[C@H](O)[C@H](O)[C@H](O)COP(=O)(O)O
- (1R,4R)-5-oxo-1,2-campholide (MNXM1371518; chebi:18130), C10H14O3, charge 0, SMILES CC1(C)[C@H]2CC(=O)O[C@]1(C)CC2=O
- H2O (WATER; mnx:WATER), H2O, charge 0, SMILES [H]O[H]
EC numbers: 1.14.14.108 (2,5-diketocamphane 1,2-monooxygenase)

The same reaction in each source database:
- KEGG R04102 ((+)-bornane-2,5-dione,FMNH2:oxygen oxidoreductase (1,2-lactonizing)): (+)-Bornane-2,5-dione + Reduced FMN + Oxygen <=> 5-Oxo-1,2-campholide + FMN + H2O
- ModelSEED rxn43043: O2 + FMNH2 + 2,5-Diketocamphane = H2O + FMN + 5-Oxo-1,2-campholide
